glucosyl-O-acetyl-rhamanosyl-N-acetylglucosamyl-undecaprenyl diphosphate (cpd15470) in ModelSEED biochemistry

formula C77H125NO22P2, charge -2, mass 1477.0; SMILES CC(=O)NC1C(OP(=O)([O-])OP(=O)([O-])OC/C=C(\C)CC/C=C(\C)CC/C=C(\C)CC/C=C(\C)CC/C=C(\C)CC/C=C(\C)CC/C=C(\C)CC/C=C(\C)CC/C=C(\C)CC/C=C(\C)CCC=C(C)C)OC(CO)C(O)C1OC1OC(C)C(O)C(OC2OC(CO)C(O)C(O)C2O)C1OC(C)=O; InChIKey QZKSQRMITRSRFM-QUNHHUOXSA-L

MetaCyc CPD0-2215; BiGG garagund

Formed in:
- UDP-glucose + O-acetyl-rhamanosyl-N-acetylglucosamyl-undecaprenyl diphosphate <=> UDP + H+ + glucosyl-O-acetyl-rhamanosyl-N-acetylglucosamyl-undecaprenyl diphosphate (rxn09028)
Consumed in:
- UDP-D-galacto-1,4-furanose + glucosyl-O-acetyl-rhamanosyl-N-acetylglucosamyl-undecaprenyl diphosphate <=> UDP + H+ + galactofuranosyl-glucosyl-O-acetyl-rhamanosyl-N-acetylglucosamyl-undecaprenyl diphosphate (rxn09027)